MNXR154529: Alanine Transport by B0At3

Reaction: L-alanine [side 1] + Na(+) [side 1] + chloride [side 1] = L-alanine [side 2] + Na(+) [side 2] + chloride [side 2]
Mass and charge balanced. Transport between compartments.
Compounds:
- L-alanine (MNXM1105732; chebi:57972), C3H7NO2, charge 0, SMILES C[C@H]([NH3+])C(=O)[O-]
- Na(+) (MNXM27; chebi:29101), Na, charge 1, SMILES [Na+]
- chloride (MNXM735978; chebi:17996), Cl, charge -1, SMILES [Cl-]

The same reaction in each source database:
- BiGG ALAB0AT3tc (Alanine Transport by B0At3): L-Alanine [cytosol] + Chloride [cytosol] + Sodium [cytosol] = L-Alanine [extracellular] + Chloride [extracellular] + Sodium [extracellular]
- VMH ALAB0AT3tc: Sodium [extracellular] + L-alanine [extracellular] + Chloride [extracellular] => Sodium [cytosol] + L-alanine [cytosol] + Chloride [cytosol]
